Organism: Francisella tularensis subsp. novicida (strain ATCC 15482 / CCUG 33449 / U112)

Sub-pathway: 1-deoxy-D-xylulose 5-phosphate from D-glyceraldehyde 3-phosphate and pyruvate
Step 1 of 1: 1-deoxy-D-xylulose-5-phosphate synthase, gene dxs (FTN_0896), UniProt A0Q6B9, EC 2.2.1.7
  D-glyceraldehyde 3-phosphate + pyruvate + H(+) = 1-deoxy-D-xylulose 5-phosphate + CO2 [RHEA:12605]
  Cofactors: Mg(2+), thiamine diphosphate
  Evidence for the pathway: by sequence model

Pathway: 1-deoxy-D-xylulose 5-phosphate biosynthesis (metabolic intermediate biosynthesis) in Francisella tularensis subsp. novicida (strain ATCC 15482 / CCUG 33449 / U112).
